iYS1720: Biomass and maintenance functions
Organism: Salmonella pan-reactome
6 reactions and 2 genes.

reaction | equation | compartment | EC | gene rule | PMID
ATP maintenance requirement | ATP + H2O → ADP + H+ + Phosphate | cytosol | 3.6.1.5, 3.6.3.34, 3.6.3.20, 3.6.3.53, 3.6.3.8, 3.6.3.32, 3.6.4.12, 3.6.3.48, 3.6.3.40, 3.6.3.9, 3.6.3.23, 3.6.3.22, 3.6.3.54, 3.6.3.1, 3.6.1.8, 3.6.3.29, 3.6.3.17, 3.6.3.50, 3.6.3.39, 3.6.3.19, 3.6.3.4, 3.6.3.35, 3.6.3.16, 3.6.4.4, 3.6.3.37, 3.6.4.8, 3.6.3.31, 3.6.3.6, 3.6.4.5, 3.6.3.52, 3.6.3.2, 3.6.3.14, 3.6.3.51, 3.6.3.25, 3.6.3.38, 3.6.3.33, 3.6.3.43, 3.6.4.10, 3.6.4.13, 3.6.3.3, 3.6.3.10, 3.6.3.24, 3.6.3.44, 3.6.3.15, 3.6.3.5, 3.6.1.3, 3.6.1.15, 3.6.4.2, 3.6.4.3, 3.6.3.42, 3.6.3.11, 3.6.3.28, 3.6.3.30, 3.6.4.1, 3.6.4.11, 3.6.3.47, 3.6.4.6, 3.6.3.36, 3.6.3.21, 3.6.3.12, 3.6.3.18, 3.6.3.26, 3.6.3.27, 3.6.3.7, 3.6.4.9, 3.6.4.7, 3.6.3.46, 3.6.3.41, 3.6.3.49 | - | -
Nucleoside-triphosphatase (ATP) | ATP + H2O → ADP + H+ + Phosphate | cytosol | 3.6.1.5, 3.6.3.34, 3.6.3.20, 3.6.3.53, 3.6.3.8, 3.6.3.32, 3.6.4.12, 3.6.3.48, 3.6.3.40, 3.6.3.9, 3.6.3.23, 3.6.3.22, 3.6.3.54, 3.6.3.1, 3.6.1.8, 3.6.3.29, 3.6.3.17, 3.6.3.50, 3.6.3.39, 3.6.3.19, 3.6.3.4, 3.6.3.35, 3.6.3.16, 3.6.4.4, 3.6.3.37, 3.6.4.8, 3.6.3.31, 3.6.3.6, 3.6.4.5, 3.6.3.52, 3.6.3.2, 3.6.3.14, 3.6.3.51, 3.6.3.25, 3.6.3.38, 3.6.3.33, 3.6.3.43, 3.6.4.10, 3.6.4.13, 3.6.3.3, 3.6.3.10, 3.6.3.24, 3.6.3.44, 3.6.3.15, 3.6.3.5, 3.6.1.3, 3.6.1.15, 3.6.4.2, 3.6.4.3, 3.6.3.42, 3.6.3.11, 3.6.3.28, 3.6.3.30, 3.6.4.1, 3.6.4.11, 3.6.3.47, 3.6.4.6, 3.6.3.36, 3.6.3.21, 3.6.3.12, 3.6.3.18, 3.6.3.26, 3.6.3.27, 3.6.3.7, 3.6.4.9, 3.6.4.7, 3.6.3.46, 3.6.3.41, 3.6.3.49 | HscC or YjeQ | -
Biomass equation from http://www.biomedcentral.com/1752-0509/3/38 | 0.000188 Membrane 1,2-diacylglycerol mixture [periplasm] + 0.05 5-Methyltetrahydrofolate [cytosol] + 5e-05 Acetyl-CoA [cytosol] + 0.748399 L-Alanine [cytosol] + 0.001 AMP [cytosol] + 0.130805 L-Arginine [cytosol] + 0.272689 L-Asparagine [cytosol] + 0.374015 L-Aspartate [cytosol] + 59.9643 ATP [cytosol] + 1.4e-05 Membrane cardiolipin mixture [periplasm] + 6e-06 CoA [cytosol] + 0.000937 Core oligosaccharide lipid A [extracellular space] + 0.166895 CTP [cytosol] + 0.017197 L-Cysteine [cytosol] + 0.026137 DATP [cytosol] + 0.028567 DCTP [cytosol] + 0.028567 DGTP [cytosol] + 0.026137 DTTP [cytosol] + 1e-05 FAD [cytosol] + 0.200228 L-Glutamine [cytosol] + 0.256058 L-Glutamate [cytosol] + 1.49896 Glycine [cytosol] + 0.027476 Glycogen [cytosol] + 0.186332 GTP [cytosol] + 53.3039 H2O [cytosol] + 0.067143 L-Histidine [cytosol] + 0.087361 L-Isoleucine [cytosol] + 0.206491 L-Leucine [cytosol] + 0.311404 L-Lysine [cytosol] + 0.104726 L-Methionine [cytosol] + 0.00215 NAD+ [cytosol] + 5e-05 NADH [cytosol] + 0.00013 NADP+ [cytosol] + 0.0004 NADPH [cytosol] + 4e-06 Membrane phosphatidate mixture [periplasm] + 0.001531 Membrane phosphatidylethanolamine mixture [periplasm] + 0.049404 Membrane murein mixture [periplasm] + 0.00042 Membrane phosphatidylglycerol mixture [periplasm] + 0.13874 L-Phenylalanine [cytosol] + 0.256971 L-Proline [cytosol] + 4e-06 Membrane phosphatidylserine mixture [periplasm] + 0.035 Putrescine [cytosol] + 0.317225 L-Serine [cytosol] + 0.007 Spermidine [cytosol] + 3e-06 Succinyl-CoA [cytosol] + 0.349831 L-Threonine [cytosol] + 0.087887 L-Tryptophan [cytosol] + 0.040246 L-Tyrosine [cytosol] + 0.003 UDPglucose [cytosol] + 0.154549 UTP [cytosol] + 0.284577 L-Valine [cytosol] → 59.81 ADP [cytosol] + 58.2669 H+ [cytosol] + 59.81 Phosphate [cytosol] + 0.771532 Diphosphate [cytosol] | several | - | - | -
Biomass equation from http://www.biomedcentral.com/1752-0509/3/38 including metals from iAF1260 biomass function | 0.000188 Membrane 1,2-diacylglycerol mixture [periplasm] + 0.05 5-Methyltetrahydrofolate [cytosol] + 5e-05 Acetyl-CoA [cytosol] + 0.748399 L-Alanine [cytosol] + 0.001 AMP [cytosol] + 0.130805 L-Arginine [cytosol] + 0.272689 L-Asparagine [cytosol] + 0.374015 L-Aspartate [cytosol] + 59.9643 ATP [cytosol] + 0.004737 Calcium [cytosol] + 0.004737 Chloride [cytosol] + 1.4e-05 Membrane cardiolipin mixture [periplasm] + 6e-06 CoA [cytosol] + 0.003158 Co2+ [cytosol] + 0.000937 Core oligosaccharide lipid A [extracellular space] + 0.166895 CTP [cytosol] + 0.003158 Copper [cytosol] + 0.017197 L-Cysteine [cytosol] + 0.026137 DATP [cytosol] + 0.028567 DCTP [cytosol] + 0.028567 DGTP [cytosol] + 0.026137 DTTP [cytosol] + 1e-05 FAD [cytosol] + 0.007106 Fe2+ [cytosol] + 0.200228 L-Glutamine [cytosol] + 0.256058 L-Glutamate [cytosol] + 1.49896 Glycine [cytosol] + 0.027476 Glycogen [cytosol] + 0.186332 GTP [cytosol] + 53.3039 H2O [cytosol] + 0.067143 L-Histidine [cytosol] + 0.087361 L-Isoleucine [cytosol] + 0.1776 Potassium [cytosol] + 0.206491 L-Leucine [cytosol] + 0.311404 L-Lysine [cytosol] + 0.104726 L-Methionine [cytosol] + 0.007895 Magnesium [cytosol] + 0.003158 Manganese [cytosol] + 0.003158 Molybdate [cytosol] + 0.00215 NAD+ [cytosol] + 5e-05 NADH [cytosol] + 0.00013 NADP+ [cytosol] + 0.0004 NADPH [cytosol] + 4e-06 Membrane phosphatidate mixture [periplasm] + 0.001531 Membrane phosphatidylethanolamine mixture [periplasm] + 0.049404 Membrane murein mixture [periplasm] + 0.00042 Membrane phosphatidylglycerol mixture [periplasm] + 0.13874 L-Phenylalanine [cytosol] + 0.256971 L-Proline [cytosol] + 4e-06 Membrane phosphatidylserine mixture [periplasm] + 0.035 Putrescine [cytosol] + 0.317225 L-Serine [cytosol] + 0.000223 Siroheme [cytosol] + 0.007 Spermidine [cytosol] + 3e-06 Succinyl-CoA [cytosol] + 0.349831 L-Threonine [cytosol] + 0.087887 L-Tryptophan [cytosol] + 0.040246 L-Tyrosine [cytosol] + 0.003 UDPglucose [cytosol] + 0.154549 UTP [cytosol] + 0.284577 L-Valine [cytosol] + 0.003158 Zinc [cytosol] → 59.81 ADP [cytosol] + 58.2669 H+ [cytosol] + 59.81 Phosphate [cytosol] + 0.771532 Diphosphate [cytosol] | several | - | - | -
Biomass equation adapted to in vivo conditions | 0.000223 10-Formyltetrahydrofolate [cytosol] + 0.000188 Membrane 1,2-diacylglycerol mixture [periplasm] + 5e-05 Acetyl-CoA [cytosol] + 0.000223 S-Adenosyl-L-methionine [cytosol] + 0.001 AMP [cytosol] + 48.4624 ATP [cytosol] + 0.004737 Calcium [cytosol] + 0.004737 Chloride [cytosol] + 1.4e-05 Membrane cardiolipin mixture [periplasm] + 6e-06 CoA [cytosol] + 0.003158 Co2+ [cytosol] + 0.000937 Membrane LPS mixture min [extracellular space] + 0.166895 CTP [cytosol] + 0.003158 Copper [cytosol] + 0.026137 DATP [cytosol] + 0.028567 DCTP [cytosol] + 0.028567 DGTP [cytosol] + 0.026137 DTTP [cytosol] + 1e-07 Enterobacterial-common-antigen-x4-minimal core-oligosaccharide-lipid-A [extracellular space] + 1e-05 FAD [cytosol] + 0.007106 Fe2+ [cytosol] + 0.02975 Reduced glutathione [periplasm] + 0.186332 GTP [cytosol] + 41.802 H2O [cytosol] + 0.1776 Potassium [cytosol] + 0.007895 Magnesium [cytosol] + 0.000223 5,10-Methylenetetrahydrofolate [cytosol] + 0.003158 Manganese [cytosol] + 0.003158 Molybdate [cytosol] + 0.00215 NAD+ [cytosol] + 5e-05 NADH [cytosol] + 0.00013 NADP+ [cytosol] + 0.0004 NADPH [cytosol] + 0.011843 Ammonium [cytosol] + 4e-06 Membrane phosphatidate mixture [periplasm] + 0.001531 Membrane phosphatidylethanolamine mixture [periplasm] + TRNA charged with amino acids for peptide synthesis [cytosol] + 0.049404 Membrane murein mixture [periplasm] + 0.00042 Membrane phosphatidylglycerol mixture [periplasm] + 0.000223 Protoheme [cytosol] + 4e-06 Membrane phosphatidylserine mixture [periplasm] + 0.035 Putrescine [cytosol] + 0.000223 Pyridoxal 5'-phosphate [cytosol] + 0.000223 Ubiquinone-8 [cytosol] + 0.000223 Riboflavin [cytosol] + 0.003948 Sulfate [cytosol] + 3e-06 Succinyl-CoA [cytosol] + 0.000223 5,6,7,8-Tetrahydrofolate [cytosol] + 0.000223 Thiamine diphosphate [cytosol] + 5.5e-05 Undecaprenyl diphosphate [cytosol] + 0.003 UDPglucose [cytosol] + 0.154549 UTP [cytosol] + 0.003158 Zinc [cytosol] → 48.3081 ADP [cytosol] + 46.765 H+ [cytosol] + 48.3081 Phosphate [cytosol] + 0.771532 Diphosphate [cytosol] | several | - | - | -
E. coli biomass objective function (iAF1260) - core - with 59.81 GAM estimate | 0.000223 10-Formyltetrahydrofolate [cytosol] + 0.000223 2-Octaprenyl-6-hydroxyphenol [cytosol] + 0.5137 L-Alanine [cytosol] + 0.000223 S-Adenosyl-L-methionine [cytosol] + 0.2958 L-Arginine [cytosol] + 0.2411 L-Asparagine [cytosol] + 0.2411 L-Aspartate [cytosol] + 59.984 ATP [cytosol] + 0.004737 Calcium [cytosol] + 0.004737 Chloride [cytosol] + 0.000576 CoA [cytosol] + 0.003158 Co2+ [cytosol] + 0.1335 CTP [cytosol] + 0.003158 Copper [cytosol] + 0.09158 L-Cysteine [cytosol] + 0.02617 DATP [cytosol] + 0.02702 DCTP [cytosol] + 0.02702 DGTP [cytosol] + 0.02617 DTTP [cytosol] + 0.000223 FAD [cytosol] + 0.007106 Fe2+ [cytosol] + 0.007106 Iron (Fe3+) [cytosol] + 0.2632 L-Glutamine [cytosol] + 0.2632 L-Glutamate [cytosol] + 0.6126 Glycine [cytosol] + 0.2151 GTP [cytosol] + 54.462 H2O [cytosol] + 0.09474 L-Histidine [cytosol] + 0.2905 L-Isoleucine [cytosol] + 0.1776 Potassium [cytosol] + 0.01945 KDO(2)-lipid IV(A) [extracellular space] + 0.4505 L-Leucine [cytosol] + 0.3432 L-Lysine [cytosol] + 0.1537 L-Methionine [cytosol] + 0.007895 Magnesium [cytosol] + 0.000223 5,10-Methylenetetrahydrofolate [cytosol] + 0.003158 Manganese [cytosol] + 0.003158 Molybdate [cytosol] + 0.01389 Two disacharide linked murein units, pentapeptide crosslinked tetrapeptide (A2pm->D-ala) (middle of chain) [periplasm] + 0.001831 NAD+ [cytosol] + 0.000447 NADP+ [cytosol] + 0.011843 Ammonium [cytosol] + 0.02233 Phosphatidylethanolamine (dihexadecanoyl, n-C16:0) [cytosol] + 0.04148 Phosphatidylethanolamine (dihexadecanoyl, n-C16:0) [periplasm] + 0.02632 Phosphatidylethanolamine (dihexadec-9enoyl, n-C16:1) [cytosol] + 0.04889 Phosphatidylethanolamine (dihexadec-9enoyl, n-C16:1) [periplasm] + 0.1759 L-Phenylalanine [cytosol] + 0.000223 Protoheme [cytosol] + 0.2211 L-Proline [cytosol] + 0.000223 Pyridoxal 5'-phosphate [cytosol] + 0.000223 Riboflavin [cytosol] + 0.2158 L-Serine [cytosol] + 0.000223 Siroheme [cytosol] + 0.003948 Sulfate [cytosol] + 0.000223 5,6,7,8-Tetrahydrofolate [cytosol] + 0.000223 Thiamine diphosphate [cytosol] + 0.2537 L-Threonine [cytosol] + 0.05684 L-Tryptophan [cytosol] + 0.1379 L-Tyrosine [cytosol] + 5.5e-05 Undecaprenyl diphosphate [cytosol] + 0.1441 UTP [cytosol] + 0.4232 L-Valine [cytosol] + 0.003158 Zinc [cytosol] → 59.81 ADP [cytosol] + 59.81 H+ [cytosol] + 59.806 Phosphate [cytosol] + 0.7739 Diphosphate [cytosol] | several | - | - | -

Genes: HscC, YjeQ